Pathway: methylglyoxal degradation
Organism: Dechloromonas aromatica (strain RCB)

Class: Secondary metabolite metabolism

Sub-pathway: (R)-lactate from methylglyoxal
Step 2 of 2: Hydroxyacylglutathione hydrolase, gene gloB (Daro_1595), UniProt Q47FN7, EC 3.1.2.6
  an S-(2-hydroxyacyl)glutathione + H2O = a 2-hydroxy carboxylate + glutathione + H(+) [RHEA:21864]
  Cofactors: Zn(2+)
  Evidence for the pathway: by sequence model
